BAIAP2 (BAI1-associated protein 2)
Signalling relations curated in SPIKE. Organism: Homo sapiens.

- Upstream: INSR regulates (effect not stated) BAIAP2 by indirect. Extracted automatically from Kegg XML filespath:hsa05050
- Downstream: BAIAP2 regulates (effect not stated) ATN1. Extracted automatically from Kegg XML filespath:hsa05050
- Interacts with: PBX2 (IP) [PMID 14667819, 16713569]; CDC42 (IP) [PMID 16713569]; YWHAG (Y2H) [PMID 15324660, 17145710, 17353931]; ADGRB1 (IP) [PMID 16713569]; LIN7B (IP) [PMID 16713569]; RAC1 (IP) [PMID 11130076, 16713569]; ERG28 (IP) [PMID 16169070, 16713569]; SHANK2 (IP) [PMID 16713569]; NCKIPSD (IP) [PMID 16189514, 16713569]; ATN1 (IP) [PMID 10332026, 16713569]; LIN7A (IP) [PMID 16713569]; SHANK1 (IP) [PMID 16713569]; WASF1 (IP) [PMID 16713569]; DIAPH1 (IP) [PMID 16713569]; WASF2 (IP) [PMID 11130076, 16713569]; EPS8 (IP) [PMID 16189514, 16713569]